glycolysis (part 1 of 2)

Organism: Homo sapiens
Source: HumanCyc 17.1

Reaction steps (part 1 of 2):
1. D-glucose + ATP => ADP + H+ + D-glucose-6-phosphate (EC 2.7.1.1; RXN66-521)
   enzyme: glucose phosphorylase, encoded by GCK; evidence: experimental, PMID 8325892. Note: In vertebrates there are four distinct isoenzymes of hexokinase designated hexokinase-1, hexokinase-2, hexokinase-3 and glucokinase. Hexokinase 1 to 3 are 100 kDa proteins thought to have arisen through duplication and tandem fusion of an ancestral hexokinase gene encoding a 50 kDa protein [PMID 12756287]. These enzymes catalyze the phosphorylation of glucose to glucose-6-phosphate [PMID 1637300]. Unlike hexokinases 1 to 3, glucokinase also known as hexokinase 4, is a 50 kDa enzyme. The G-10187 gene encoding the enzyme was shown to exist as a single copy containing 12 exons, including two tissue-specific first exons (one active in islet β-cells and the other active in liver) and one optional cassette exon which was expressed as a minor form in the liver [PMID 1354840]. Glucokinase catalyzes the initial step in utilization of glucose by both pancreatic β-cells and liver. It is also a major component of glucose sensing in pancreatic islet β-cells,which controls insulin secretion [PMID 12101177]. The role of hepatic glucokinase is to provide G-6-P for the synthesis of glycogen [PMID 16403021]. Pancreatic glucokinase is involved in the modulation of insulin secretion [PMID 8227324]. Alternative promoter usage enables the glucokinase gene to be regulated by insulin in the liver and glucose in the β-cell [PMID 2550428]. This facilitates a crucial feedback loop for maintaining glucose homeostasis that is subject to allosteric regulation. Glucokinase has a very large Km for glucose, ensuring that the enzyme is active only when glucose is abundant. Purified rat glucokinase preferred the α-anomer of D-glucose with significantly lower Km values and higher Vmax [PMID 3902008]. Similarly, glucokinase has a higher affinity for α-D-mannose than for β-D-mannose [PMID 6317500]. Maturity-onset diabetes of the young type II (MODY2) is a form of diabetes caused by defects in GCK function in both liver and pancreatic β cell as opposed to MODY, an autosomal dominant disease which begins in early life and is characterized by a defect in insulin secretion [PMID 11237213][PMID 12442280][PMID 8325892]. Familial hyperinsulinemic hypoglycemia type 3 (HHF3) also known as persistent hyperinsulinemic hypoglycemia of infancy (PHHI) or congenital hyperinsulinism is also caused by defects in GCK. It is the most common cause of persistent hypoglycemia in infancy which can cause brain damage if not treated early [PMID 9435328].
   enzyme: glucose phosphorylase, encoded by HK2; located in mitochondrial outer membrane; evidence: experimental, PMID 21177945. Note: In vertebrates there are four distinct isoenzymes of hexokinase designated hexokinase-1, hexokinase-2, hexokinase-3 and glucokinase. Hexokinase 1 to 3 are 100 kDa proteins thought to have arisen through duplication and tandem fusion of an ancestral hexokinase gene encoding a 50 kDa protein [PMID 12756287]. These enzymes catalyze the phosphorylation of glucose to glucose-6-phosphate [PMID 1637300]. This is the muscle isoform of the enzyme. It is a monomeric allosteric enzyme inhibited by its product. There are variations in HK2 activity in non-insulin dependent diabetes but this does not contribute to the disease [PMID 8786021]. In rapidly dividing tumor cells, HK2 has been found to be highly expressed and bound to the outer mitochondrial membrane, which may attribute a role for the enzyme to the aberrant metabolism of cancer progression [PMID 7622509].
   enzyme: glucose phosphorylase, encoded by HK1; located in membrane; evidence: experimental, PMID 1637300. Note: In vertebrates there are four distinct isoenzymes of hexokinase designated hexokinase-1, hexokinase-2, hexokinase-3 and glucokinase. Hexokinase 1 to 3 are 100 kDa proteins thought to have arisen through duplication and tandem fusion of an ancestral hexokinase gene encoding a 50 kDa protein [PMID 12756287]. These enzymes catalyze the phosphorylation of glucose to glucose-6-phosphate [PMID 1637300]. Hexokinase 1 and 2 can bind to mitochondria and protect against apoptosis [PMID 9281318][PMID 11751859]. Hexokinase 1 is ubiquitiously expressed and is the only isoform found in the brain [PMID 9493266]. It is also the predominant form of hexokinase found in erythrocytes [PMID 9414310]. It is a monomeric allosteric enzyme inhibited by its product. Defects in HK1 are the cause of hexokinase deficiency, a rare autosomal recessive disease with nonspherocytic hemolytic anemia [PMID 9028305].
   enzyme: glucose phosphoyrlase, encoded by HK3; located in membrane; evidence: experimental, PMID 21072205. Note: In vertebrates there are four distinct isoenzymes of hexokinase designated hexokinase-1, hexokinase-2, hexokinase-3 and glucokinase. Hexokinase 1 to 3 are 100 kDa proteins thought to have arisen through duplication and tandem fusion of an ancestral hexokinase gene encoding a 50 kDa protein [PMID 12756287]. These enzymes catalyze the phosphorylation of glucose to glucose-6-phosphate [PMID 1637300]. Hexokinase is a monomeric allosteric enzyme inhibited by its product. The carboxy terminal domain has catalytic activity [PMID 8717435]. Unlike hexokinase1 and 2, hexokinase 3 does not bind to mitochondria [PMID 21072205]. It is highly expressed in lung, liver and kidney [PMID 12756287].
2. D-glucose-6-phosphate => D-fructose 6-phosphate (EC 5.3.1.9; RXN-13720)
   enzyme: glucose-6-phosphate isomerase, encoded by GPI; evidence: experimental, PMID 819039. Note: Glucose-6-phosphate isomerase is a dimeric enzyme that can function in both glycolysis and gluconeogenesis catalyzing a reversible aldose-ketose isomerization [PMID 12573240]. The enzyme can also act as a cytokine in tumorigenesis and can function as both an angiogenic and neurotrophic factor [PMID 11004567]. The enzyme has more than 90% homology with neuroleukin, a T cell secreted lymphokine that can activate antibody secreting plasma cells [PMID 3020690]. Glucose-6-phosphate isomerase deficiency is an autosomal recessive genetic disorder characterized by non-spherocytic hemolytic anaemia of varying severity [PMID 7435496]. It the second most frequent enzyme defect in glycolysis, sometimes associated with neurological impairment [PMID 10916680].
3. D-fructose 6-phosphate + ATP => ADP + H+ + fructose-1,6-bisphosphate (EC 2.7.1.11; 6PFRUCTPHOS-RXN)
   enzyme: 6-phosphofructokinase, encoded by PFKP; located in cytoplasm; evidence: experimental, PMID 4241008. Note: Phosphofructokinase (PFK) catalyzes the phosphorylation of fructose-6-phosphate to fructose-1,6- bisphosphate [PMID 16742819]. It is allosterically activated by ADP, AMP or fructose bisphosphate and inhibited by ATP or citrate. There are three isozymes, 6-phosphofructokinase, liver type, 6-phosphofructokinase, muscle type and 6-phosphofructokinase type C made up of three subunits designated PFK-M (muscle), PFK-L (liver) and PFK-P (platelet) encoded by three different genes, which are variably expressed in different tissues [PMID 7825568]. The PFK isozymes are random aggregates of the subunits to form homo or heterotetramers depending on the subunits expressed in a specific tissue [PMID 7825568]. However, liver PFK is made up exclusively of PFK-L subunits, muscle PFK contains only PFK-M, while erythrocyte PFK contains a mixture of PFK-L and PFK-M subunits [PMID 7825568].
   enzyme: 6-phosphofructokinase, encoded by PFKM; located in cytoplasm; evidence: experimental, PMID 4241008. Note: Phosphofructokinase (PFK) catalyzes the phosphorylation of fructose-6-phosphate to fructose-1,6- bisphosphate [PMID 16742819]. It is subject to allosteric regulation. There are three isozymes, 6-phosphofructokinase, liver type, 6-phosphofructokinase, muscle type and 6-phosphofructokinase type C made up of three subunits designated PFK-M (muscle), PFK-L (liver) and PFK-P (platelet) encoded by three different genes, which are variably expressed in different tissues [PMID 7825568]. The PFK isozymes are random aggregates of the subunits to form homo or heterotetramers depending on the subunits expressed in a specific tissue [PMID 7825568]. However, liver PFK is made up exclusively of PFK-L subunits, muscle PFK contains only PFK-M, while erythrocyte PFK contains a mixture of PFK-L and PFK-M subunits [PMID 7825568]. Mutations in the PFK-M gene cause glycogenosis type VII or Tauri disease [PMID 7479776]. It is characterized by exercise intolerance, cramps and myoglobinuria.
   enzyme: 6-phosphofructokinase, encoded by PFKL; located in cytoplasm; evidence: experimental, PMID 22923583. Note: Phosphofructokinase (PFK) catalyzes the phosphorylation of fructose-6-phosphate to fructose-1,6- bisphosphate [PMID 16742819]. It is subject to allosteric regulation. There are three isozymes, 6-phosphofructokinase, liver type, 6-phosphofructokinase, muscle type and 6-phosphofructokinase type C made up of three subunits designated PFK-M (muscle), PFK-L (liver) and PFK-P (platelet) encoded by three different genes, which are variably expressed in different tissues [PMID 7825568]. The PFK isozymes are random aggregates of the subunits to form homo or heterotetramers depending on the subunits expressed in a specific tissue [PMID 7825568]. However, liver PFK is made up exclusively of PFK-L subunits, muscle PFK contains only PFK-M, while erythrocyte PFK contains a mixture of PFK-L and PFK-M subunits [PMID 7825568].
4. fructose-1,6-bisphosphate <=> dihydroxyacetone phosphate + D-glyceraldehyde 3-phosphate (EC 4.1.2.13; F16ALDOLASE-RXN)
   enzyme: fructose-bisphosphate aldolase, encoded by ALDOB; evidence: experimental, PMID 2469152. Note: The human fructose bisphosphate aldolase A, B and C genes encode enzymes that catalyze the cleavage of fructose-1,6-bisphosphate into dihydroxyacetone phosphate and glyceraldehyde-3-phosphate in glycolysis, the condensation of dihydroxyacetone phosphate and glyceraldehyde-3-phosphate to fructose-1,6-bisphosphate in gluconeogenesis, and fructose-1-phosphate into dihydroxyacetone phosphate and glyceraldehyde in fructose metabolism [PMID 2649152]. The human enzymes, fructose-bisphosphate aldolase A, fructose-bisphosphate aldolase B and fructose-bisphosphate aldolase C are members of the type I aldolase family which utilize a reaction mechanism involving the formation of a covalent Shiff base intermediate between the sugar and enzyme [PMID 10504235]. The type II aldolases are more prevalent in prokaryotes and required cationic metal cofactors to complex with substrate in the active site. These enzymes have been studied as targets for interfering with glycolysis in Trypanosomes, as this is the only source of energy for this parasite when present in human blood [PMID 16632348, 19748525]. All three isomers are functional in the cytosol as homotetramers, but exhibit distinct developmental and tissue specific expression patterns; aldolase A is expressed in muscle and red blood cells, aldolase B in liver, kidney and small intestine, and aldolase C in brain, smooth muscle and neuronal tissue. These enzymes arose from a common ancestral gene; the family expanded by gene duplications, aldolase B diverged first with aldolase A being the most distantly related [PMID 3391172]. There is some indication that these enzymes can translocate to the nucleus as a likely regulatory mechanism to rapidly control cytosolic levels of hexose sugars [PMID 19081846]. Aldolase B is primarily expressed in liver, kidney and small intestine where it catalyzes the cleavage of fructose-1,6-bisphosphate and fructose 1-phosphate equally well. Defects in the ALDOB gene cause heriditary fructose intolerance [PMID 3383242], which can be ameliorated by removing fructose from the post-weaning diet, by becomes life threatening if dietary restrictions are not adhered to immediately [PMID 20033295]. Later in life a dramatic aversion to sweets and fruit develops which oftens leads to a diagnosis.
   enzyme: fructose-bisphosphate aldolase, encoded by ALDOA; evidence: experimental, PMID 2649152. Note: The human fructose bisphosphate aldolase A, B and C genes encode enzymes that catalyze the cleavage of fructose-1,6-bisphosphate into dihydroxyacetone phosphate and glyceraldehyde-3-phosphate in glycolysis, the condensation of dihydroxyacetone phosphate and glyceraldehyde-3-phosphate to fructose-1,6-bisphosphate in gluconeogenesis, and fructose-1-phosphate into dihydroxyacetone phosphate and glyceraldehyde in fructose metabolism [PMID 2649152]. The human enzymes, fructose-bisphosphate aldolase A, fructose-bisphosphate aldolase B and fructose-bisphosphate aldolase C are members of the type I aldolase family which utilize a reaction mechanism involving the formation of a covalent Shiff base intermediate between the sugar and enzyme [PMID 10504235]. The type II aldolases are more prevalent in prokaryotes and required cationic metal cofactors to complex with substrate in the active site. These enzymes have been studied as targets for interfering with glycolysis in Trypanosomes, as this is the only source of energy for this parasite when present in human blood [PMID 16632348, 19748525]. All three isomers are functional in the cytosol as homotetramers, but exhibit distinct developmental and tissue specific expression patterns; aldolase A is expressed in muscle and red blood cells, aldolase B in liver, kidney and small intestine, and aldolase C in brain, smooth muscle and neuronal tissue. These enzymes arose from a common ancestral gene; the family expanded by gene duplications, aldolase B diverged first with aldolase A being the most distantly related [PMID 3391172]. There is some indication that these enzymes can translocate to the nucleus as a likely regulatory mechanism to rapidly control cytosolic levels of hexose sugars [PMID 19081846]. Aldolase A (muscle aldolase) is expressed in muscle and erythrocytes and human mutations have been identified resulting in myopathy and hemolytic anemia [PMID 8598869]. This deficiency is well characterized and recognized as glycogen storage disease type 12 (OMIM: 611881). Aldolase A is highly abundant in muscle (comprising up to 5% of muscle protein) and mutations can result in a rare rhabdomyolytis causing degradation of the muscle and kidney failure [PMID 2825199].
   enzyme: fructose-bisphosphate aldolase, encoded by ALDOC; evidence: experimental, PMID 4982047. Note: The human fructose bisphosphate aldolase A, B and C genes encode enzymes that catalyze the cleavage of fructose-1,6-bisphosphate into dihydroxyacetone phosphate and glyceraldehyde-3-phosphate in glycolysis, the condensation of dihydroxyacetone phosphate and glyceraldehyde-3-phosphate to fructose-1,6-bisphosphate in gluconeogenesis, and fructose-1-phosphate into dihydroxyacetone phosphate and glyceraldehyde in fructose metabolism [PMID 2649152]. The human enzymes, fructose-bisphosphate aldolase A, fructose-bisphosphate aldolase B and fructose-bisphosphate aldolase C are members of the type I aldolase family which utilize a reaction mechanism involving the formation of a covalent Shiff base intermediate between the sugar and enzyme [PMID 10504235]. The type II aldolases are more prevalent in prokaryotes and required cationic metal cofactors to complex with substrate in the active site. These enzymes have been studied as targets for interfering with glycolysis in Trypanosomes, as this is the only source of energy for this parasite when present in human blood [PMID 16632348, 19748525]. All three isomers are functional in the cytosol as homotetramers, but exhibit distinct developmental and tissue specific expression patterns; aldolase A is expressed in muscle and red blood cells, aldolase B in liver, kidney and small intestine, and aldolase C in brain, smooth muscle and neuronal tissue. These enzymes arose from a common ancestral gene; the family expanded by gene duplications, aldolase B diverged first with aldolase A being the most distantly related [PMID 3391172]. There is some indication that these enzymes can translocate to the nucleus as a likely regulatory mechanism to rapidly control cytosolic levels of hexose sugars [PMID 19081846]. Aldolase C is 15 fold less efficient than aldolase B at cleavage of fructose 1-phosphate, equally efficient at cleavage of fructose-1,6-bisphosphate and 10 fold more efficient at the step of fructose-1,6-bisphosphate synthesis [PMID 4982047]. Aldolase C exhibits a developmentally regulated expression pattern and interaction with other proteins involved in neural development, which has led to the speculation that aldolase C may have a neuroprotective role [PMID 17510913].

Identifier: PWY66-400
Pathway class: Glycolysis
Evidence: experimental
References: PMID 22549953

Summary:
General Background Glycolysis is one of the oldest metabolic pathways which occurs within the cell cytosol in nearly all organisms. The free energy released by the conversion of glucose to pyruvate is used to form the high-energy compounds ATP and NADH. The first half of the pathway consumes energy to convert glucose into two three-carbon sugar phosphates. The last half of the pathway yields a net gain of ATP and NADH. The production of two triose sugars in the first phase results in the second phase occuring twice per glucose molecule. About this Pathway In mammals, glycolysis begins with the phosphorylation of glucose by hexokinase to form glucose 6-phosphate [PMID 1637300]. This ensures that the intracellular glucose concentration is kept low and promotes the continuous transport of glucose into the cell. In mammalian liver this reaction is carried out by glucokinase, an isozyme of hexokinase which has a much lower affinity (high Km) for glucose so it is effective only when glucose is abundant [PMID 3902008]. Its role is to provide glucose 6-phosphate for the synthesis of glycogen. Glucose 6-phosphate is then isomerized to fructose 6-phosphate in a reversible reaction whose direction is driven by the concentration of fructose 6-phosphate [PMID 12573240]. A second phosphorylation event converts fructose 6-phosphate to fructose 1,6 bisphosphate in a rate limiting irreversible step [PMID 16742819]. The formation of two charged groups prevents the diffusion of substrates out of the cell. This six-carbon sugar is then cleaved into two three-carbon sugars that are interconvertible [PMID 999838]. Glyceraldehyde-3-phosphate enters the second stage of the pathway that results in the production of 4 ATP and 2 NADH molecules with a net gain of 2 ATP and 4 NADH [PMID 6188151]. The two substrate-level phosphorylation steps that produce ATP are catalyzed by phosphoglycerate kinase and pyruvate kinase respectively, and are important regulatory points in the glycolytic pathway.
